Pathway figure: Effects of eEF-2K on CD8+ T cells are mediated through the Akt-mTOR-S6K pathway
Paper: Elongation factor-2 kinase is a critical determinant of the fate and antitumor immunity of CD8+ T cells. Jugal Kishore Das, et al. Sci Adv. 2022 Feb;8(5):eabl9783. PMC8809536, F7

Caption: The illustration shows that Akt-mTOR-S6K signaling is hyperregulated in CD8+ T cells lacking eEF-2K. The up-regulation of HSP90/NF-κB induced by eEF-2K ablation may be responsible for the activation of Akt-mTOR-S6kb signaling, leading to an early enhanced metabolic state of eEF-2K KO CD8+ T cells.
